Application of mRNA Technology in Cancer Therapeutics
Application of mRNA Technology in Cancer Therapeutics. Yesim Eralp. Vaccines (Basel). 2022 Aug;10(8):1262. PMC9415393, F1

Schematic diagram of intracellular events in mRNA processing by the antigen presenting cells. mRNA enters the cell through the cytosol and translated by the ribosome into the encoded antigen. The antigen is then: (A) degraded into small protein fragments and epitope by the proteosome, which combine with the MHC-I complex at the rough endoplasmic reticulum and traffics to the cell membrane for presentation to naive CD8 (+) cytotoxic T cells; (B) either exocytosed to re-enter the APC through endocytosis or enters the autophagic pathway. Then, the antigen is split into fragments and its epitopes by lysosomal degradation. These epitopes bind with the MHC-II complex and are transferred to the cell membrane to activate naive CD4 (+) T lymphocytes. (MHC: major histocompatibility complex, RER: rough endoplasmic reticulum).
